MYD88 (MYD88 innate immune signal transduction adaptor) (part 1 of 2)
Homo sapiens, CollecTRI2

Regulator class: candidate transcription cofactor
Content: signed links from curated resources and from text mining of abstracts (ExTRI2); counts in brackets are statements of an increase or a decrease

Activated targets (327):
- TLR5: ExTRI2 (3 up, 0 down); PMID 25923903, 25070848
- CCL4: ExTRI2 (7 up, 0 down); PMID 29669317, 31546972, 25725353, 24723465
- IRAK4: ExTRI2 (5 up, 5 down); PMID 18503546, 21283748, 36171749, 37172199, 29935287, 31507610, 33488968, 23264652 and 7 more
- WNT5A: ExTRI2 (5 up, 0 down); PMID 24331994, 24418259
- PCSK9: ExTRI2; PMID 31593224, 34904626, 35930089
- PTGES: ExTRI2; PMID 12023384
- TRAF6: ExTRI2 (8 up, 1 down); PMID 37392846, 21283748, 36171749, 36280174, 29935287, 31378906, 21757746, 20206621 and 6 more
- SREBF2: ExTRI2; PMID 35890112
- CEBPD (CCAAT enhancer binding protein delta): ExTRI2; PMID 19454718
- NELFCD (negative elongation factor complex member C/D): ExTRI2; PMID 16461338
- CREB3L3: ExTRI2 (2 up, 0 down); PMID 27637329
- CISH: ExTRI2; PMID 15491991
- GZMB: ExTRI2; PMID 17135446
- BCL10: ExTRI2; PMID 18252714
- RAC2: ExTRI2; PMID 17158234
- MMP13: ExTRI2 (13 up, 0 down); PMID 28982539, 17905570, 18258708, 23331101, 28204817, 20506365, 29906247, 17255320
- PTGS2: ExTRI2 (29 up, 5 down); PMID 12902324, 30484894, 34007327, 29920917, 16952555, 20643646, 22628037, 20451669 and 21 more
- IL5: ExTRI2; PMID 22078319, 18448455
- MMP9: ExTRI2 (18 up, 1 down); PMID 24780563, 28982539, 25200491, 27497609, 22617774, 29247242, 19290049, 28796783 and 6 more
- STAT1: ExTRI2 (3 up, 0 down); PMID 25399770, 25628460, 17363736, 12686553
- CDK4: ExTRI2; PMID 29729112
- RETNLB: ExTRI2 (2 up, 0 down); PMID 22884360, 22074389
- IL10: ExTRI2 (36 up, 6 down); PMID 22786766, 31148944, 26283478, 23085400, 22968421, 30772517, 23768495, 22653776 and 31 more
- RAC1: ExTRI2 (4 up, 0 down); PMID 20927103, 20368346, 11416133
- CRH: ExTRI2 (8 up, 0 down); PMID 18771998, 19615077
- LTF (lactotransferrin): ExTRI2; PMID 25415419
- MAPK8: ExTRI2 (7 up, 3 down); PMID 37599498, 18057004, 36680568, 11402040, 19717524, 20224597, 9575168, 20880684 and 2 more
- CD80: ExTRI2 (4 up, 1 down); PMID 21453725, 18363877, 29848176, 23457630, 30784177, 20696131
- MMP1: ExTRI2 (4 up, 0 down); PMID 18719610, 18258708, 19948979
- HDAC7: ExTRI2; PMID 34811804
- CCR2 (C-C motif chemokine receptor 2): ExTRI2; PMID 22442158
- SELP: ExTRI2 (2 up, 0 down); PMID 36165200, 31512093
- CCR4: ExTRI2; PMID 25788530
- ADAMTS4: ExTRI2 (2 up, 0 down); PMID 19342688
- STS: ExTRI2; PMID 24453977
- AREG: ExTRI2; PMID 21041656
- IRF5: ExTRI2 (8 up, 0 down); PMID 19430534, 15665823, 17275788, 31999809, 18824541, 18332133, 27521268, 19786094
- PKD1: ExTRI2 (5 up, 0 down); PMID 20142359, 35273098, 28461572, 18641342, 19414785
- PYCARD: ExTRI2; PMID 22295065
- SFTPA1: ExTRI2 (3 up, 0 down); PMID 21112663, 25406276
- FOS: ExTRI2; PMID 33661805
- TLR3: ExTRI2 (5 up, 2 down); PMID 21498625, 21248248, 29128406, 19942314, 28198368
- RASA1: ExTRI2; PMID 27876571
- ICAM1 (intercellular adhesion molecule 1): ExTRI2 (15 up, 2 down); PMID 23492189, 36549351, 21817814, 20880684, 26299331, 29982644, 26747779, 35617999 and 8 more
- CXCL1: ExTRI2, GOA (3 up, 0 down); PMID 19050234, 24723465
- IL18: ExTRI2 (3 up, 1 down); PMID 33182063, 28951422, 26440613
- FPR2: ExTRI2; PMID 19559490
- NLRP3: ExTRI2 (15 up, 1 down); PMID 22295065, 24650018, 25863775, 21257968, 29207123, 33182063, 26728324, 21540455 and 8 more
- CXCL6: ExTRI2 (2 up, 0 down); PMID 25621893, 19846873
- VCAM1: ExTRI2 (7 up, 1 down); PMID 36549351, 23153039, 24617573, 24628691, 20880684, 35617999, 34970076, 22020240 and 1 more
- REG3A: ExTRI2; PMID 24096422
- IRF7: ExTRI2 (5 up, 1 down); PMID 26331854, 16343886, 32621945, 18922877, 19949061, 35861517
- ELOVL4: ExTRI2; PMID 35506935
- DLL1: ExTRI2; PMID 25041739
- NOS2: ExTRI2 (33 up, 4 down); PMID 28593434, 15135224, 18799752, 17018642, 18322208, 20451669, 16783405, 15994412 and 22 more
- IL1B: ExTRI2, GOA (94 up, 9 down); PMID 22295065, 15972684, 23633957, 21235801, 19819943, 30286793, 28645296, 19801825 and 89 more
- CCL2: ExTRI2 (38 up, 2 down); PMID 23499856, 25603464, 26003840, 30288388, 22088941, 22673523, 20662905, 24141713 and 23 more
- TREM1: ExTRI2 (4 up, 0 down); PMID 19904768, 25242387
- PLA2G4A: ExTRI2 (6 up, 0 down); PMID 21702012, 20167866, 20643646, 28187742
- PLAU: ExTRI2; PMID 34852179
- CHAT: ExTRI2; PMID 23297238
- IRAK3: ExTRI2 (2 up, 1 down); PMID 22928050, 20585389, 38205652, 21926109, 25595781
- IRGM: ExTRI2 (3 up, 0 down); PMID 18714019, 19747534, 17911638
- PLIN2: ExTRI2; PMID 35506935
- IRF3: ExTRI2 (6 up, 4 down); PMID 21248248, 23141143, 34771068, 33519803, 37485845, 32062450, 16216974, 18279804 and 2 more
- RAB7A: ExTRI2; PMID 24683188
- NFAT5: ExTRI2; PMID 22496647
- TLR2: ExTRI2 (21 up, 2 down); PMID 22692007, 18664270, 14561708, 20375605, 17515854, 31993047, 32824595, 15375173 and 16 more
- CD86: ExTRI2 (9 up, 2 down); PMID 25448706, 18295350, 21453725, 29848176, 18178848, 19570869, 14971048, 19013492 and 3 more
- SERPINE1: ExTRI2 (2 up, 0 down); PMID 21945446, 23218129
- TAC1: ExTRI2; PMID 31449993
- EGR1: ExTRI2 (5 up, 0 down); PMID 19737531, 31681626, 19332535
- IL17A: ExTRI2 (23 up, 2 down); PMID 29928340, 21576324, 26641462, 19542374, 21131426, 29036304, 27614844, 23630357 and 8 more
- MSR1: ExTRI2; PMID 35053345
- SYK: ExTRI2 (7 up, 2 down); PMID 35255496, 32005797, 33197938, 27184952, 25896065
- GPNMB: ExTRI2; PMID 38140790
- PLD1: ExTRI2; PMID 24548427
- SPP1: ExTRI2 (5 up, 1 down); PMID 23610145, 33934399, 35708745, 33535045
- TNFSF11: ExTRI2 (7 up, 0 down); PMID 25125146, 36333322, 20662905, 26085099, 16164210, 28783657, 16465024
- SRC: ExTRI2 (3 up, 0 down); PMID 22493489, 16771830, 16477040
- IL20: ExTRI2 (2 up, 0 down); PMID 15519673
- RELA: ExTRI2 (4 up, 0 down); PMID 35537323, 33015037, 36280174, 17034761, 11416133
- CCL19: ExTRI2 (2 up, 0 down); PMID 18039834, 17182562
- REG1B: ExTRI2 (12 up, 1 down); PMID 24096422, 23927965, 22115825, 17635956, 30793777, 28520792, 26866937, 22491177
- LCN2 (lipocalin 2): ExTRI2 (3 up, 0 down); PMID 27458605, 17135446
- OLR1: ExTRI2 (5 up, 0 down); PMID 25135647, 24902807, 16709840
- CD79A: ExTRI2; PMID 23527272
- CLEC4E: ExTRI2 (4 up, 0 down); PMID 27005451, 25156364
- CXCL3: ExTRI2 (29 up, 4 down); PMID 22689818, 24967215, 25621893, 28796783, 19732774, 24141713, 24361484, 15826931 and 22 more
- ALDH1A2: ExTRI2; PMID 20944006
- DAXX: ExTRI2; PMID 23499488
- SULT2A1 (sulfotransferase family 2A member 1): ExTRI2; PMID 26688508
- CSF3: ExTRI2 (8 up, 0 down); PMID 36779805, 30988118, 19535624, 32747024, 22799573
- FCGR2B: ExTRI2; PMID 19747212
- ICOSLG: ExTRI2 (3 up, 0 down); PMID 15884053
- LITAF: ExTRI2; PMID 16954198
- IFNB1: ExTRI2 (44 up, 8 down); PMID 21248248, 12356687, 31178418, 21829705, 17018642, 15972679, 29046251, 25879763 and 38 more
- PTX3: ExTRI2 (3 up, 0 down); PMID 37222419, 18268142, 24745336, 16709840
- RAET1E: ExTRI2; PMID 33928707
- DLK1: ExTRI2; PMID 18209061
- NLRC5: ExTRI2; PMID 37738976
- XBP1: ExTRI2 (2 up, 0 down); PMID 24339776, 34325487, 31138662
- CEBPB: ExTRI2; PMID 19454718
- CAMP (cathelicidin antimicrobial peptide): ExTRI2 (3 up, 0 down); PMID 25678692, 21762664
- IL13: ExTRI2 (5 up, 2 down); PMID 18448455, 22799573, 28857185, 28600286, 15898987, 24801628
- HMGB1 (high mobility group box 1): ExTRI2 (3 up, 2 down); PMID 23770722, 27135544, 34653689, 24374967, 35354111
- IL12B (interleukin 12B): ExTRI2 (18 up, 0 down); PMID 20692033, 15196129, 24292064, 18586296, 22536449, 16709840, 20644172, 15714580 and 10 more
- SQSTM1: ExTRI2 (2 up, 0 down); PMID 21160040, 24683544
- BSG: ExTRI2 (2 up, 0 down); PMID 20693392, 20538003
- TIFA: ExTRI2 (2 up, 0 down); PMID 23722163
- CCL17: ExTRI2; PMID 26694221
- LGR5 (leucine rich repeat containing G protein-coupled receptor 5): ExTRI2; PMID 29475626
- DNAJB9: ExTRI2; PMID 24339776
- TOLLIP: ExTRI2; PMID 35164650
- MUC2: ExTRI2 (2 up, 0 down); PMID 12237307, 35355860
- NLRP6: ExTRI2; PMID 30008389
- MAP3K5: ExTRI2; PMID 20224597
- HP: ExTRI2; PMID 16456012
- EPAS1: ExTRI2; PMID 23713977
- CDK2: ExTRI2; PMID 22617774
- NOD2: ExTRI2; PMID 25125146, 16034140
- IFNL1: ExTRI2; PMID 17785777
- SOCS1: ExTRI2 (3 up, 0 down); PMID 25399770, 30470758
- MMP2: ExTRI2 (2 up, 0 down); PMID 22617774, 29267523, 17255320
- BCL6: ExTRI2 (2 up, 0 down); PMID 24979752, 29282308
- DRAM1: ExTRI2; PMID 25484076
- MYLK3: ExTRI2 (3 up, 0 down); PMID 29157665
- CD69: ExTRI2 (2 up, 0 down); PMID 27760315, 34685593
- CCN4: ExTRI2; PMID 21398522
- TNFSF13B: ExTRI2 (4 up, 1 down); PMID 33123136, 19201885, 17947668
- FZD1: ExTRI2; PMID 20667980
- SREBF1: ExTRI2; PMID 35506935
- CD14: ExTRI2 (6 up, 1 down); PMID 28562479, 26888865, 20375605, 31448244
- MAPK1: ExTRI2 (5 up, 0 down); PMID 20473309, 21881005, 21940669, 28417458, 17458858
- EGFR: ExTRI2; PMID 23347154
- TLR9: ExTRI2 (4 up, 0 down); PMID 21078886, 18798338, 16709840, 19942314, 11909637
- ARG1: ExTRI2 (8 up, 0 down); PMID 36377658, 26111447, 20716764, 23184679, 35089465
- WNT6: ExTRI2; PMID 24123681
- EIF2AK2: ExTRI2; PMID 27021640
- IFNA8: ExTRI2 (2 up, 0 down); PMID 20181884, 15557184
- NFATC1: ExTRI2 (2 up, 0 down); PMID 22416138, 32865877
- ADM: ExTRI2; PMID 20921145
- TNFRSF1B: ExTRI2 (2 up, 0 down); PMID 21195213, 18192488
- ACAT1: ExTRI2; PMID 25522268
- EREG: ExTRI2 (2 up, 0 down); PMID 22170233, 21041656
- CCL3: ExTRI2 (12 up, 1 down); PMID 30816669, 26003840, 19897483, 17135446, 24111943, 22496659, 17785847, 26641462 and 4 more
- NLRP12: ExTRI2; PMID 24453977
- MIR9-1: ExTRI2; PMID 19289835
- ITGAM (integrin subunit alpha M): ExTRI2; PMID 27354411
- IRF6: ExTRI2; PMID 24872416
- CCR7 (C-C motif chemokine receptor 7): ExTRI2; PMID 18039834
- CCR5: ExTRI2; PMID 17135446
- GDF15: ExTRI2; PMID 27708225
- SELE: ExTRI2; PMID 11842086
- IL22: ExTRI2 (3 up, 1 down); PMID 27409807, 30099194, 28747343, 37742185, 27652524, 35668113
- IL2: ExTRI2 (3 up, 1 down); PMID 26498252, 18209086, 26276007, 31334837
- TNFRSF13B: ExTRI2; PMID 17548587
- CCL7: ExTRI2 (2 up, 0 down); PMID 22673523, 25725353
- ACTA2: ExTRI2 (3 up, 0 down); PMID 37606850, 37821278, 35484116, 32020030
- MTOR (mechanistic target of rapamycin kinase): ExTRI2 (5 up, 0 down); PMID 34093543, 33240286, 26367276, 23341605, 35861517
- IL33: ExTRI2 (6 up, 0 down); PMID 36538286, 23299617, 29568370, 30191679, 32377396, 21684348
- STAT3: ExTRI2 (6 up, 1 down); PMID 30063920, 19955495, 30808255, 36989784, 25603952, 29960049, 30253331, 17238832
- MUC5AC: ExTRI2 (7 up, 5 down); PMID 30358438, 34655103, 15485666, 12734193, 30119221, 36012669
- DLL4: ExTRI2 (4 up, 0 down); PMID 17998388, 18209061, 25041739, 27933064
- CD274: ExTRI2 (16 up, 2 down); PMID 25070848, 26214513, 17363736, 34718325, 34405609, 18317010, 37482260, 35362187 and 5 more
- PGLYRP2: ExTRI2; PMID 19799901
- AKT1: ExTRI2 (12 up, 0 down); PMID 12865424, 20430472, 22312125, 25308861, 30533546, 33240286, 21098227, 23698118 and 5 more
- BCAP31: ExTRI2 (2 up, 0 down); PMID 17227910
- IL17F: ExTRI2; PMID 21859896
- CRP: ExTRI2; PMID 24967215
- PIM1: ExTRI2; PMID 22075646
- CD300C: ExTRI2; PMID 25134989
- KLF4: ExTRI2 (2 up, 0 down); PMID 29636524, 22653776
- IL1A: ExTRI2 (15 up, 0 down); PMID 12270723, 30286793, 25810567, 26399326, 22692007, 22206014, 22345648, 28504245 and 4 more
- IFNG: ExTRI2 (43 up, 7 down); PMID 16935388, 16951309, 15196129, 30067739, 15128825, 25070848, 23218129, 22879997 and 35 more
- VEGFC: ExTRI2; PMID 30783017
- CCL20: ExTRI2 (4 up, 0 down); PMID 34927243, 15845500, 29253517, 15302888
- CCL8: ExTRI2; PMID 22673523
- CTSL: ExTRI2; PMID 28332696
- MICA: ExTRI2; PMID 33928707
- MMP28: ExTRI2; PMID 30068264
- PRKDC: ExTRI2; PMID 22332739
- CMPK2: ExTRI2; PMID 30046112
- PRKCA: ExTRI2; PMID 19950169
- DDIT3: ExTRI2; PMID 24339776
- IFNL3: ExTRI2; PMID 17785777
- CD300LF (CD300 molecule like family member f): ExTRI2; PMID 30479367
- TIRAP: ExTRI2; PMID 31448244
- IFIH1: ExTRI2; PMID 33519803
- DUSP1: ExTRI2 (2 up, 0 down); PMID 16461893, 23918981
- IL27: ExTRI2 (4 up, 0 down); PMID 17227910, 29358273, 27259855, 20435892, 25348624
- CCL15: ExTRI2; PMID 19883904
- SOCS2: ExTRI2; PMID 22291912
- PPP3CA (protein phosphatase 3 catalytic subunit alpha): ExTRI2; PMID 23071295
- IL33R: ExTRI2 (2 up, 0 down); PMID 26518437, 30979817
- IFIT1B: ExTRI2; PMID 16216974
- CCND1: ExTRI2 (4 up, 1 down); PMID 33072559, 29960049, 29729112, 22075646
- MMP14: ExTRI2; PMID 19617536
- INPP5D: ExTRI2; PMID 19139077
- ATF3: ExTRI2; PMID 24162377
- IFNA1: ExTRI2 (23 up, 0 down); PMID 16612387, 15492225, 22253024, 15361868, 35499322, 15815647, 25879763, 26315138 and 10 more
- HIF1A: ExTRI2 (6 up, 0 down); PMID 22968421, 23713977, 29475626, 33597599, 17974599, 24472280
- TLR7: ExTRI2 (3 up, 0 down); PMID 37930711, 26256668, 21078886
- SLPI: ExTRI2 (3 up, 1 down); PMID 25415419, 16236128
- CYBB: ExTRI2; PMID 31999809
- SDC4 (syndecan 4): ExTRI2 (2 up, 0 down); PMID 22427536, 28912382
- CXCL10: ExTRI2 (12 up, 3 down); PMID 36591943, 18927610, 15972679, 25725353, 28662055, 28864260, 24002066, 11698465 and 4 more
- SOCS3: ExTRI2 (6 up, 0 down); PMID 18332140, 15491991, 33182063, 19955495, 19608279, 21574169
- LAMP1: ExTRI2; PMID 32140881
- MAP3K7: ExTRI2 (5 up, 0 down); PMID 24531446, 24004833, 16260493, 30711488
- IFNA2: ExTRI2 (3 up, 0 down); PMID 22332739
- BCL2L11: ExTRI2; PMID 15634885
- LTBR: ExTRI2; PMID 30250175
- CD40: ExTRI2 (8 up, 2 down); PMID 29848176, 18295350, 18178848, 29593736, 19013492, 12356687, 14971048, 19540594 and 2 more
- CXCR2 (C-X-C motif chemokine receptor 2): ExTRI2 (2 up, 1 down); PMID 20631245, 35262949
- CD55: ExTRI2; PMID 21056969
- IL6: ExTRI2 (123 up, 8 down); PMID 27888719, 20937539, 23843519, 23136947, 18719610, 26663014, 20145198, 24154870 and 108 more
- DPP4: ExTRI2; PMID 30738832
- AICDA: ExTRI2 (3 up, 0 down); PMID 19157556, 24532577, 25448706
- ABCB1: ExTRI2 (2 up, 0 down); PMID 25308861
- SLC20A1: ExTRI2; PMID 38139044
- CLEC4D: ExTRI2; PMID 27005451
- LBP: ExTRI2; PMID 32305515
- IGF2BP1: ExTRI2; PMID 22465430
- PTAFR: ExTRI2; PMID 25253732
- NFKB1: ExTRI2 (2 up, 0 down); PMID 20662905, 25548469
- STAT5A: ExTRI2; PMID 30979817
- ZAP70: ExTRI2; PMID 19050243
- KDM6B: ExTRI2 (2 up, 0 down); PMID 32662520
- CCL5: ExTRI2 (15 up, 4 down); PMID 28551191, 7169484, 22088941, 30067739, 28796783, 15557184, 19406832, 29348435 and 10 more
- TLR4 (toll like receptor 4): ExTRI2 (29 up, 5 down); PMID 29928340, 23141143, 23571641, 28628927, 30419930, 30976167, 17537989, 36280174 and 28 more
- VWF (von Willebrand factor): ExTRI2 (2 up, 0 down); PMID 27480067
- CXCL2: ExTRI2, GOA (10 up, 0 down); PMID 25603464, 20702415, 22673523, 15718493, 35838047, 18200499, 28615357
- LCK (LCK proto-oncogene, Src family tyrosine kinase): ExTRI2; PMID 16216974
